ERG6 (SGD:S000004467)
GO-CAM causal activity model. Organism: Saccharomyces cerevisiae S288C.

Annotated activities:
- ERG6 acts in ergosterol biosynthetic process [mutant phenotype: PMID 6363386]
- ERG6 has sterol 24-C-methyltransferase activity [direct assay: PMID 18563465]
Other statements:
- ERG6 (located in endoplasmic reticulum) [direct assay: PMID 9450962]
- ERG6 (located in lipid droplet) [direct assay: PMID 10515935]
- ERG6 (located in mitochondrial outer membrane) [high throughput direct assay: PMID 16407407]
- ERG6 (located in mitochondrion) [high throughput direct assay: PMID 24769239]